Dioscin (cpd05794) in ModelSEED biochemistry

formula C45H72O16, charge 0, mass 868.0; SMILES C[C@@H]1CC[C@@]2(OC1)O[C@H]1C[C@H]3[C@@H]4CC=C5C[C@@H](O[C@@H]6O[C@H](CO)[C@@H](O[C@@H]7O[C@@H](C)[C@H](O)[C@@H](O)[C@H]7O)[C@H](O)[C@H]6O[C@@H]6O[C@@H](C)[C@H](O)[C@@H](O)[C@H]6O)CC[C@]5(C)[C@H]4CC[C@]3(C)[C@H]1[C@@H]2C; InChIKey VNONINPVFQTJOC-ZGXDEBHDSA-N

Synonyms: (25R)-spirost-5-en-3beta-yl alpha-L-rhamnopyranosyl-(1->2)-[alpha-L-mannopyranosyl-(1->4)]-beta-D-glucopyranoside; 3-O-(Rhaalpha1-4(Rhaalpha1-2)Glcbeta)-(25R)-spirost-5-en-3beta-ol; 3-O-[alpha-L-Rha-(1->4)-[alpha-L-Rha-(1->2)]-beta-D-Glc]diosgenin; 3-O-[alpha-L-Rhap-(1->4)-[alpha-L-Rhap-(1->2)]-beta-D-Glcp]-diosgenin; Collettiside III; Dioscine

KEGG C08897; ChEBI 74023

Consumed in:
- 3 H2O + Dioscin => D-Glucose + 2 L-Rhamnose + Diosgenin (rxn40339, EC 3.2.1.189)
- 2 H2O + Dioscin => 2 L-Rhamnose + Diosgenin 3-O-beta-D-glucopyranoside (rxn40340, EC 3.2.1.190)